Reaction: L-N,N-Dihydroxypolyhomomethionine <=> omega-(Methylthio)-(E)-alkanal oxime + CO2 + H2O
KEGG reaction R11649

Equation
L-N,N-Dihydroxypolyhomomethionine <=> omega-(Methylthio)-(E)-alkanal oxime + CO2 + H2O

Compounds
  H2O (C00001, H2O)
  CO2 (C00011, CO2)
  omega-(Methylthio)-(E)-alkanal oxime (C21535, C4H9NOS(CH2)n)
  L-N,N-Dihydroxypolyhomomethionine (C21537, C5H11NO4S(CH2)n)

Substrate-product pairs
  omega-(Methylthio)-(E)-alkanal oxime / L-N,N-Dihydroxypolyhomomethionine (RC01936)

Enzymes
  homomethionine N-monooxygenase (EC 1.14.14.42)

Comment
  the last step of three-step reaction (see R11646, R11647+R11648+R11649)

Cross-references
  RHEA: 51983
